Organism: Homo sapiens
Source: HGNC, mainclass

Members (4):
XAGE1B, XAGE2, XAGE3, XAGE5

Category: XAGE family